TRNA modification in Arabidopsis thaliana (Mouse-ear cress)

Class: tRNA modification

Member: tRNA (mnm(5)s(2)U34)-methyltransferase, chloroplastic, gene At1g16445, UniProt Q8GUP2, EC 2.1.1.61
  5-aminomethyl-2-thiouridine(34) in tRNA + S-adenosyl-L-methionine => 5-methylaminomethyl-2-thiouridine(34) in tRNA + S-adenosyl-L-homocysteine + H(+) [RHEA:19569] PMID:36762482
  Location: Plastid, chloroplast
  Function: Involved in the biosynthesis of 5-methylaminomethyl-2-thiouridine (mnm(5)s(2)U) at the wobble position (U34) in tRNA (PubMed:36762482). Catalyzes the transfer of a methyl group from S-adenosyl-L-methionine to nm(5)s(2)U34 to form mnm(5)s(2)U34 (PubMed:36762482).
  Evidence for the pathway: experimental (PMID:36762482)
